# 2'-cyclic-ADP-D-ribose synthase
EC 4.3.99.6
Also called: 2'cADPR synthase; AbTIR; L6 (gene name); ROQ1 (gene name)
